Regulon: HrcA regulon
Organism: Geobacter sp. FRC-32
Source: RegPrecise 3
Regulator type: Transcription factor
Regulation mode: repressor
Size: 7 genes in 3 operons
Method: comparative genomics reconstruction; positions are relative to the first gene's start codon
Biological process: Heat shock response
Effector: Heat shock
Regulator family: HrcA
Regulator locus tag: Geob_1105
Regulog: HrcA - Desulfuromonadales

Regulated operons:
Operon hrcA-grpE-dnaK-dnaJ
  Site: TTAGCACTCAAATTCTTTGAGTGCTAA at -49 (score 7.5)
  hrcA (Geob_1105): Heat shock response transcriptional regulator HrcA, HrcA family
  grpE (Geob_1106): Heat shock protein GrpE
  dnaK (Geob_1107): Chaperone protein DnaK
  dnaJ (Geob_1108): Chaperone protein DnaJ
Operon rpoH
  Site: TTAGCACTCGATTCTGAAGAGTGCTAA at -58 (score 7.2)
  rpoH (Geob_0795): Heat shock response RNA polymerase sigma factor RpoH (Sigma 32)
Operon groS-groL
  Site: TTAGCACTCAGCTACAAGGAGTGCTAA at -81 (score 7)
  groS (Geob_0399): Heat shock protein 60 family co-chaperone GroES
  groL (Geob_0398): Heat shock protein 60 family chaperone GroEL
